A drug

## Properties
- Formula: C20H27N. C6H8O7
- Exact mass: 473.2414
- Mol weight: 473.5586

## Efficacy
- Antispasmodic, Smooth muscle relaxant

Name of this drug: Alverine citrate (USAN)
KEGG drug D02877

## Classification
- Anatomical Therapeutic Chemical (ATC) classification > A ALIMENTARY TRACT AND METABOLISM > A03 DRUGS FOR FUNCTIONAL GASTROINTESTINAL DISORDERS > A03A DRUGS FOR FUNCTIONAL GASTROINTESTINAL DISORDERS > A03AX Other drugs for functional gastrointestinal disorders > A03AX08 Alverine

## Comment
- ATC code: A03AX08
- Chemical structure group: DG00049

## Cross-references
- CAS: 5560-59-8
- PubChem: 17397034
- ChEBI: 53785
- LigandBox: D02877
- NIKKAJI: J244.710J
